dihydroorotate (Dihydroorotase, mitochondrial, PYR4, UniProt O04904)

Organism: Arabidopsis thaliana
Cofactors: Zinc (II) ion
EC: 3.5.2.3

Reactions catalysed:
N-Carbamoyl-L-aspartate <=> Dihydroorotate + Water